# COX10, protoheme IX farnesyltransferase (Arabidopsis thaliana)

Lipid-related gene in the LIPID MAPS Proteome Database (LMP011165). Gene ID 819059. UniProt O64886.

Synonyms: cytochrome c oxidase 10; F4I1.50; F4I1_50
Alternate names: protoheme IX farnesyltransferase
EC Number: 2.5.1.-
Function: Converts protoheme IX and farnesyl diphosphate to heme O. {ECO:0000250}.
Similarity: Belongs to the ubiA prenyltransferase (TC 3.D.4.8) family. {ECO:0000305}.
Subcellular Location: Mitochondrion inner membrane {ECO:0000250}; Multi-pass membrane protein {ECO:0000250}.
KEGG pathways: Biosynthesis of secondary metabolites; Oxidative phosphorylation; Porphyrin and chlorophyll metabolism
Reactome pathways: Heme biosynthesis
GO function: protoheme IX farnesyltransferase activity (IEA)
GO process: heme O biosynthetic process (IEA)
GO component: integral component of membrane (IEA); mitochondrial inner membrane (IEA)
Domains: Protohaem IX farnesyltransferase; Protohaem IX farnesyltransferase, mitochondria; UbiA prenyltransferase family